Reaction: 2-methyl-cis-aconitate + H2O = 2-methylcitrate
Mass and charge balanced.
Compounds:
- 2-methyl-cis-aconitate (MNXM1792; chebi:57872), C7H5O6, charge -3, SMILES C/C(C(=O)[O-])=C(\CC(=O)[O-])C(=O)[O-]
- H2O (WATER; mnx:WATER), H2O, charge 0, SMILES [H]O[H]
- 2-methylcitrate (MNXM741276; chebi:15598), C7H7O7, charge -3, SMILES CC(C(=O)[O-])C(O)(CC(=O)[O-])C(=O)[O-]

The same reaction in each source database:
- BiGG: Cis-2-Methylaconitate + H2O H2O = 2-Methylcitrate
- Rhea: 2-methylcitrate = 2-methyl-cis-aconitate + H2O

Names: 2-methylcitrate dehydratase
EC numbers: 4.2.1.79 (2-methylcitrate dehydratase)
Source identifiers: BiGG MCITD, Rhea 57496
MetaNetX MNXR145545
